BgrT4 regulon
Bifidobacterium adolescentis ATCC 15703, RegPrecise 3

Biological process: Beta-glucosides utilization
Regulator family: TetR
Regulator locus tag: BAD_1210
Regulog: BgrT4 - Bifidobacteriaceae
Regulator type: Transcription factor
Size: 4 genes in 3 operons
Method: comparative genomics reconstruction; positions are relative to the first gene's start codon

Regulated operons:
- bgrT4. Site: AGTAACTGCTTAGTTAAA at -125 (score 6). Genes: bgrT4 (BAD_1210): Predicted beta-glucoside specific transcriptional regulator, TetR family.
- bglT. Site: TTTAACTAAGCAGTTACT at -248 (score 6). Genes: bglT (BAD_1209): Predicted beta-glucoside permease, MFS family.
- bglY-xynB. Site: TCTAACTTAGTAATTACT at -60 (score 4.5). Genes: bglY (BAD_1204): Glucan 1,3-beta-glucosidase precursor (EC 3.2.1.58); xynB (BAD_1203): Beta-xylosidase (EC 3.2.1.37).
